# CHRM4
Type: protein
Organism: Homo sapiens
Identifier: P08173
Protein name: Muscarinic acetylcholine receptor M4

Targets:
CHRM4 up-regulates the activity of GNA14 by binding. PMID 35302493
CHRM4 up-regulates the activity of GNA15 by binding. PMID 35302493, PMID 37742189
CHRM4 up-regulates the activity of GNAI1 by binding. PMID 31160049, PMID 35302493, PMID 31142646
CHRM4 up-regulates the activity of GNAI2 by binding. PMID 35302493
CHRM4 up-regulates the activity of GNAI3 by binding. PMID 31160049
CHRM4 up-regulates the activity of GNAO1 by binding. PMID 35302493, PMID 37742189, PMID 31160049
CHRM4 up-regulates the activity of GNAQ by binding. PMID 35302493
CHRM4 up-regulates the activity of GNAZ by binding. PMID 35302493